MIBiG BGC0000922: 2-heptyl-3-hydroxy-4-quinolone, 2,4-Quinolinediol, 2-heptylquinolin-4(1H)-one

Organism: Pseudomonas aeruginosa PAO1 (NCBI taxon 208964)
Biosynthetic class: PKS, Type III (ketide length 2)
Locus: AE004091.2, positions 1073960-1087095
Annotation: completeness unknown, quality questionable.

Compounds
2-heptyl-3-hydroxy-4-quinolone: also called Pseudomonas quinolone signal, PQS; C16H21NO2, 259.1572 Da; class Anthranilic acid-derived; moieties quinolone; SMILES CCCCCCCC1=C(C(=O)C2=CC=CC=C2N1)O; structure evidence: Experimental values match with authentic standard [doi:10.1128/jb.184.23.6472-6480.2002]; database ids npatlas:NPA019649
2,4-Quinolinediol: also called 4-Dihydroxyquinoline, 2; C9H7NO2, 161.0477 Da; class Anthranilic acid-derived, Cyclic polyketide; moieties quinoline; SMILES OC1=CC(O)=NC2=CC=CC=C12; structure evidence: Experimental values match with authentic standard [doi:10.1074/jbc.m804555200]; database ids pubchem:54680871
2-heptylquinolin-4(1H)-one: also called 2-heptyl-4-quinolone, HHQ; C16H21NO, 243.3400 Da; class Anthranilic acid-derived, Cyclic polyketide, Fatty acid derivate; moieties quinolone; SMILES CCCCCCCC1=CC(=O)C2=CC=CC=C2N1; structure evidence: Mass spectrometry [doi:10.1016/j.chembiol.2013.09.021]; database ids npatlas:NPA026460

Genes, in cluster order
cupC2 (PA0993, AAG04382.1; 237 aa, + strand): chaperone CupC2
cupC3 (PA0994, AAG04383.1; 839 aa, + strand): usher CupC3
ogt (PA0995, AAG04384.1; 173 aa, - strand): methylated-DNA--protein-cysteine methyltransferase
pqsA (PA0996, AAG04385.1; 517 aa, + strand): probable coenzyme A ligase. predicted role: biosynthetic, additional; domain order AMP-binding
pqsB (PA0997, AAG04386.1; 283 aa, + strand): PqsB
pqsC (PA0998, AAG04387.1; 348 aa, + strand): PqsC. predicted role: biosynthetic, additional; domains fabH
pqsD (PA0999, AAG04388.1; 337 aa, + strand): 3-oxoacyl-[acyl-carrier-protein] synthase III. predicted role: biosynthetic, additional; domains fabH
pqsE (PA1000, AAG04389.1; 301 aa, + strand): Quinolone signal response protein. predicted role: biosynthetic, additional
phnA (PA1001, AAG04390.1; 530 aa, + strand): anthranilate synthase component I. predicted role: biosynthetic, additional
phnB (PA1002, AAG04391.1; 200 aa, + strand): anthranilate synthase component II. predicted role: biosynthetic, additional
mvfR (PA1003, AAG04392.1; 332 aa, - strand): Transcriptional regulator MvfR. predicted role: regulatory

References: PMID 12426334, doi:10.1128/jb.184.23.6472-6480.2002, doi:10.1074/jbc.m804555200, doi:10.1016/j.chembiol.2013.09.021